Organism: Escherichia coli O8 (strain IAI1)

Sub-pathway: D-glyceraldehyde 3-phosphate and glycerone phosphate from D-tagatose 6-phosphate
Step 2 of 2: D-tagatose-1,6-bisphosphate aldolase subunit GatY, gene gatY (ECIAI1_2170), UniProt B7M477, EC 4.1.2.40
  D-tagatofuranose 1,6-bisphosphate = D-glyceraldehyde 3-phosphate + dihydroxyacetone phosphate [RHEA:22948]
  Cofactors: Zn(2+)
  Function: Catalytic subunit of the tagatose-1,6-bisphosphate aldolase GatYZ, which catalyzes the reversible aldol condensation of dihydroxyacetone phosphate (DHAP or glycerone-phosphate) with glyceraldehyde 3-phosphate (G3P) to produce tagatose 1,6-bisphosphate (TBP). Requires GatZ subunit for full activity and stability. Is involved in the catabolism of galactitol.
  Evidence for the pathway: by sequence model
Step 2 of 2: D-tagatose-1,6-bisphosphate aldolase subunit GatZ, gene gatZ (ECIAI1_2169), UniProt B7M476
  Function: Component of the tagatose-1,6-bisphosphate aldolase GatYZ that is required for full activity and stability of the Y subunit. Could have a chaperone-like function for the proper and stable folding of GatY. When expressed alone, GatZ does not show any aldolase activity. Is involved in the catabolism of galactitol.
  Evidence for the pathway: by sequence model
Step 2 of 2: D-tagatose-1,6-bisphosphate aldolase subunit KbaY, gene kbaY (ECIAI1_3287), UniProt B7M045, EC 4.1.2.40
  D-tagatofuranose 1,6-bisphosphate = D-glyceraldehyde 3-phosphate + dihydroxyacetone phosphate [RHEA:22948]
  Cofactors: Zn(2+)
  Function: Catalytic subunit of the tagatose-1,6-bisphosphate aldolase KbaYZ, which catalyzes the reversible aldol condensation of dihydroxyacetone phosphate (DHAP or glycerone-phosphate) with glyceraldehyde 3-phosphate (G3P) to produce tagatose 1,6-bisphosphate (TBP). Requires KbaZ subunit for full activity and stability.
  Evidence for the pathway: by sequence model
Step 2 of 2: D-tagatose-1,6-bisphosphate aldolase subunit KbaZ, gene kbaZ (ECIAI1_3280), UniProt B7M038
  Function: Component of the tagatose-1,6-bisphosphate aldolase KbaYZ that is required for full activity and stability of the Y subunit. Could have a chaperone-like function for the proper and stable folding of KbaY. When expressed alone, KbaZ does not show any aldolase activity.
  Evidence for the pathway: by sequence model

Pathway: D-tagatose 6-phosphate degradation (carbohydrate metabolism) in Escherichia coli O8 (strain IAI1).
